Drug: Idalopirdine hydrochloride (JAN)
KEGG drug D10747

Properties
  Formula: C20H19F5N2O. HCl
  Exact mass: 434.1184
  Mol weight: 434.83

Efficacy
  Antipsychotic, Dementia therapeutic agent, Serotonin 5-HT6 receptor antagonist

Targets
  HTR6

Pathways of the targets
  Neuroactive ligand-receptor interaction (hsa04080)
  Serotonergic synapse (hsa04726)

Classification
  Target-based classification of drugs > G Protein-coupled receptors > Rhodopsin family > Serotonin > HTR6

Comment
  Chemical structure group: DG01878

Cross-references
  CAS: 467458-02-2
  PubChem: 254816289
